Contemporary outcomes of childhood aortic coarctation interventions: a national registry analysis of mortality, reinterventions and hospital resource use
Contemporary outcomes of childhood aortic coarctation interventions: a national registry analysis of mortality, reinterventions and hospital resource use. Dan Mihai Dorobantu, et al. Heart. 2026 Feb;112(4). PMC12911588, F1

Planned treatment pathways and mortality events for patients with coarctation of the aorta (CoA). (A) Patients with isolated CoA. (B) Patients with CoA with ventricular septal defect (VSD). (C) Patients with CoA with small VSD. Most common pre-pathway procedure was patent arterial duct closure (34/60). Continuous black line with black circle end—death in hospital after a procedure; continuous black line with white circle end—death after discharge; continuous purple line—transition to care pathway procedure; interrupted purple line—ongoing care or lost to follow-up
